A KEGG ortholog group

## Pathways
  Virion - Bacteriophages T4 and T7 (map03259)

## Functional classification
  KEGG Orthology (KO) > Brite Hierarchies > Protein families: metabolism > Peptidases and inhibitors
  KEGG Orthology (KO) > Brite Hierarchies > Viral protein families > Viral proteins
  Peptidases and inhibitors > Serine peptidases > Family S77: phage prohead processing peptidase family
  Viral proteins > dsDNA viruses (phages) > Escherichia phage

This ortholog is Straboviridae prohead core protein protease.
KEGG ortholog K26761
Symbol: gp21
EC: 3.4.-.-

## References
  Keller B and Bickle TA. The nucleotide sequence of gene 21 of bacteriophage T4 coding for the prohead protease. Gene 49:245-51 (1986) PMID:3552886
